CEP290
Organism: Homo sapiens
Protein name: Centrosomal protein of 290 kDa

Ligands in cell-cell communication lists:
1. TCTN1 (Tectonic-1): listed by Cellinker (via LIANA)